MNXR117371: RXN-12142.c

Reaction: 12,13-DiHODE (MNXM13983) = A-12(13)-EpODE (MNXM9679) + H2O (WATER)
Mass and charge balanced.
Compounds:
- 12,13-DiHODE (MNXM13983; chebi:88461), C18H32O4, charge 0, SMILES CC/C=C\CC(O)C(O)C/C=C\CCCCCCCC(=O)O
- A-12(13)-EpODE (MNXM9679; chebi:88462), C18H30O3, charge 0, SMILES CC/C=C\CC1OC1C/C=C\CCCCCCCC(=O)O
- H2O (WATER; mnx:WATER), H2O, charge 0, SMILES [H]O[H]
EC numbers: 3.3.2.10 (soluble epoxide hydrolase)

The same reaction in each source database:
- MetaCyc RXN-12142: (9Z,15Z)-12,13-epoxy-octadeca-9,15-dienoate + H2O => 12,13-DiHODE
- ModelSEED rxn22462 (RXN-12142.c): H2O + 12,13-epoxyoctadeca-9,15-dienoate = 12,13-dihydroxyoctadeca-9,15-dienoate
